Organism: Homo sapiens
Source: UniProt family, family

Members (2):
FCGR1A, FCGR1BP

Category: Immunoglobulin superfamily, FCGR1